1,4-dihydropyridine
Canis lupus familiaris, Comparative Toxicogenomics Database, MeSH C038806

Effects on cell and tissue processes:
- 1,4-dihydropyridine results in increased vasodilation, in Brain, Blood Vessels (PMID 1037267)
- 1,4-dihydropyridine results in increased vasodilation, in Heart, Blood Vessels (PMID 1037267)
